Pathway figure: Wnt signaling
Paper: Wnt/β-catenin and its Diverse Physiological Cell Signaling Pathways in Neurodegenerative and Neuropsychiatric Disorders. Lena Al-Harthi. J Neuroimmune Pharmacol. ;7(4):725-730. PMC3690588, F1
Automatic matches of the figure's words to Homo sapiens gene names (unchecked): CTNNB1, RHO, APC, BCL9

Caption: Wnt signaling. A simplified diagram ofWnt β-catenin dependent and independent signaling: a β-catenin-dependent pathway: β-catenin dependent signaling is initiated by binding of Wnts to frizzled seven transmembrane receptors. This binding leads to a series of events culminating in deactivation of a multi-protein β-catenin destruction complex. Subsequently, hypophosphorylated β-catenin translocates to the nucleus where it binds TCF/LEF transcription factors to regulate gene expression. b Wnt β-catenin independent/calcium pathway. Wnts binding to frizzled lead to calcium influx, which activates calmodulin-dependent protein kinase II and NFAT. NFAT binds to its cognate target gene to regulate gene expression. c Wnt β-catenin independent/planar cell polarity pathway: Wnt binding to frizzled leads to Rac/Rho activation and subsequently to activation of kinases such as JNK that modulates cytoskeletal rearrangements. This figure is adapted from () and ()
